Relations of Homo sapiens ACVR2B in INOH, through Pathway Commons
The pairs below are inferred automatically from reactions and complexes. Any citations are for those, not for the pair itself. Where INOH names a whole class, such as kinases, every member is listed, tested or not.

ACVR2B changes the state of AKT1 [PMID 13678960, 15996891, 16303314]; AKT2 [PMID 13678960, 15996891, 16303314]; AKT3 [PMID 13678960, 15996891, 16303314].
ACVR2B controls phosphorylation of AKT1 [PMID 15996891, 16303314]; AKT2 [PMID 15996891, 16303314]; AKT3 [PMID 15996891, 16303314].